Compound: 2-Oxo-3-(5-oxofuran-2-ylidene)propanoate
KEGG compound C20366

Properties:
* Formula: C7H4O5
* Exact mass: 168.0059
* Mol weight: 168.10

Reactions:
* 5-Nitrosalicylate + Oxygen <=> 2-Oxo-3-(5-oxofuran-2-ylidene)propanoate + Nitrite (R10109, EC 1.13.11.64)
* 4-Nitro-6-oxohepta-2,4-dienedioate <=> 2-Oxo-3-(5-oxofuran-2-ylidene)propanoate + Nitrite (R10111, EC 1.13.11.64)
* 2-Oxo-3-(5-oxofuran-2-ylidene)propanoate + H2O <=> Maleylpyruvate (R10135, EC 3.1.1.91)

Cross-references:
* PubChem: 163312104
